Zur regulon
Lactobacillus reuteri JCM 1112, RegPrecise 3

Biological process: Zinc homeostasis
Effector: Zinc ion, (Zn2+)
Regulator family: FUR
Regulator locus tag: LAR_1528
Regulog: Zur - Lactobacillaceae
Regulator type: Transcription factor
Regulation mode: repressor
Size: 3 genes in 2 operons
Method: comparative genomics reconstruction; positions are relative to the first gene's start codon

Regulated operons:
- znuB. Site: TAAAAAGTAATGTTAACTTTAAG at -9 (score 5.3). Genes: znuB (LAR_0209): Zinc ABC transporter, permease protein.
- znuA-znuC. Site: TAAATAGTAACGATTACGATTAA at -36 (score 6.8). Genes: znuA (LAR_0207): Zinc ABC transporter, substrate-binding protein; znuC (LAR_0208): Zinc ABC transporter, ATP-binding protein.
